REST (RE1-silencing transcription factor)
Signalling relations curated in SPIKE. Organism: Homo sapiens.

Upstream: mir-9 inhibits (-) REST [Packer 2008, PMID 19118166]
Downstream: REST inhibits (-) MIR9-2 by transcription regulation [Laneve 2010, PMID 20624818]
Interacts with: SMARCE1 (Y2H) [PMID 12192000, 17145710]; SMARCC2 (Y2H) [PMID 12192000, 17145710]; SMARCA4 (Y2H) [PMID 12192000, 17145710]; HTT (IP) [PMID 16713569]; RCOR1 (IP) [PMID 10449787, 19394292]